Automatic matches of the figure's words to Homo sapiens gene names (unchecked): MYD88, NOD1, NOD2

Caption: Schematic diagram depicting gut dysbiosis and stimulation of the NLR signaling pathway after MyD88 suppression in intestinal inflammation. In normal conditions, the extracellular and intracellular PPRs (TLRs and NLRs) sense intestinal microbiota through PAMPs and exert anti-bacterial effects. In the state of intestinal inflammation, although MyD88 suppression can restrict the MyD88-mediated activation of NF-κB, it also leads to unfavorable changes in the composition of gut microbiota and induces the upregulation of the NLR signaling pathway. Eliminating gut microbiota with antibiotics or blocking NLR signal transduction with NLR inhibitor in combination with MyD88 suppression can ameliorate the inflammatory response.
Paper: Suppression of MyD88 disturbs gut microbiota and activates the NLR pathway and hence fails to ameliorate DSS-induced colitis. Jun-hua Li, et al. Precis Clin Med. 2024 Jun;7(2):pbae013. PMC11212664, F8
Pathway figure: Suppression of MyD88 disturbs gut microbiota and activates the NLR pathway and hence fails to ameliorate DSS-induced colitis
